MNXR200273: reaction in the MetaNetX namespace

Reaction: corallopyronin A (MNXM1559890) + 2 an oxidized ferredoxin [iron-sulfur] cluster (MNXM178) + H2O (WATER) = pre-corallopyronin A (MNXM1560006) + 2 a reduced ferredoxin [iron-sulfur] cluster (MNXM169) + 2 H(+) (MNXM1) + O2 (MNXM735438)
Mass and charge balanced.
Compounds:
- corallopyronin A (MNXM1559890; metacycM:CPD-26023), C30H41NO7, charge 0, SMILES C/C=C/C/C=C(\C)[C@H](O)CC/C(C)=C/C=C(\C)C(=O)C1=C(O)C=C([C@H](C)CC/C=C/NC(=O)OC)OC1=O
- an oxidized ferredoxin [iron-sulfur] cluster (MNXM178; metacycM:Oxidized-ferredoxins), Fe2S2*8, charge 2, SMILES [*][*][Fe+3]1([*][*])[S-2][Fe+3]([*][*])([*][*])[S-2]1
- H2O (WATER; mnx:WATER), H2O, charge 0, SMILES [H]O[H]
- pre-corallopyronin A (MNXM1560006; metacycM:CPD-26311), C30H41NO6, charge 0, SMILES C/C=C/C/C=C(\C)CCC/C(C)=C/C=C(\C)C(=O)C1=C(O)C=C([C@H](C)CC/C=C/NC(=O)OC)OC1=O
- a reduced ferredoxin [iron-sulfur] cluster (MNXM169; metacycM:Reduced-ferredoxins), Fe2S2*8, charge 1, SMILES [*][*][Fe+2]1([*][*])[S-2][Fe+3]([*][*])([*][*])[S-2]1
- H(+) (MNXM1; mnx:PROTON), H, charge 1, SMILES [H+]
- O2 (MNXM735438; chebi:15379), O2, charge 0, SMILES O=O
EC numbers: 1.14.15

The same reaction in each source database:
- MetaCyc RXN-23768: pre-corallopyronin A + dioxygen + 2 a reduced ferredoxin [iron-sulfur] cluster + 2 H+ => corallopyronin A + 2 an oxidized ferredoxin [iron-sulfur] cluster + H2O
